Pathway figure: Nicotinamide Phosphoribosyltransferase/Visfatin Does Not Catalyze Nicotinamide Mononucleotide Formation in Blood Plasma
Paper: Nicotinamide Phosphoribosyltransferase/Visfatin Does Not Catalyze Nicotinamide Mononucleotide Formation in Blood Plasma. Nobumasa Hara, et al. PLoS One. 2011;6(8):e22781. PMC3149623, F1

Caption: NaAD, NA adenine dinucleotide; NMNAT, NMN adenylyltransferase; NaMNAT, NaMN adenylyltransferase; NADsyn, NAD synthetase. Broken arrows indicate the possible extracellular pathway in NAD biosynthesis .
